Reaction: H2O + Maltohexaose <-> beta-D-Glucose + Maltopentaose (SABIO-RK)
MetaNetX Reaction: MNXR129522

Athelia rolfsii: glucan 1,4-alpha-glucosidase (EC 3.2.1.3). Source: Purification and properties of the raw-starch-digesting glucoamylases from Corticium rolfsii (PMID 9802217).
  - Maltohexaose + H2O => Maltopentaose + beta-D-Glucose; rate law Michaelis-Menten; pH 4.5, 30 °C; Km(Maltohexaose) 4.8e-05 M, Vmax 0.105 g/(s g
  - Maltohexaose + H2O => Maltopentaose + beta-D-Glucose; rate law Michaelis-Menten; pH 4.5, 30 °C; Km(Maltohexaose) 5e-05 M, Vmax 0.1117 g/(s g
  - H2O + Maltohexaose => beta-D-Glucose + Maltopentaose; rate law Michaelis-Menten; pH 4.5, 30 °C; Km(Maltohexaose) 5.9e-05 M, Vmax 0.1383 g/(s g
  - Maltohexaose + H2O => Maltopentaose + beta-D-Glucose; rate law Michaelis-Menten; pH 4.5, 30 °C; Vmax 0.1433 g/(s g, Km(Maltohexaose) 6e-05 M
Athelia rolfsii: glucan 1,4-alpha-glucosidase (EC 3.2.1.3), Q12596. Source: Purification and properties of the raw-starch-digesting glucoamylases from Corticium rolfsii (PMID 9802217).
  - H2O + Maltohexaose => Maltopentaose + beta-D-Glucose; rate law Michaelis-Menten; pH 4.5, 30 °C; Vmax 0.1033 g/(s g, Km(Maltohexaose) 4.5e-05 M
Bacteroides thetaiotaomicron: glucan 1,4-alpha-glucosidase (EC 3.2.1.3).
  - H2O + Maltohexaose => beta-D-Glucose + Maltopentaose; rate law Michaelis-Menten; recombinant; pH 6.5, 37 °C; Km(Maltohexaose) 0.00271 ± 0.00051 M, kcat 346 ± 36.5 s^-1, kcat/Km(Maltohexaose) 1.28e+05 M^-1 s^-1, concentration(unknown compound) 2.4e-09 to 1.2e-08 M
Clostridium sp.: glucan 1,4-alpha-glucosidase (EC 3.2.1.3), cga (P29761). Source: Functional Roles of Trp337 and Glu632 in Clostridium Glucoamylase, as Determined by Chemical Modification, Mutagenesis, and the Stopped-flow Method (PMID 7906268).
  - H2O + Maltohexaose => beta-D-Glucose + Maltopentaose
  - Maltohexaose + H2O => beta-D-Glucose + Maltopentaose; recombinant; pH 4.5, 25 °C; kcat 53.98 ± 1.84 s^-1, Km(Maltohexaose) 0.00018 ± 2e-05 M
Solanum tuberosum: alpha-glucosidase (EC 3.2.1.20), mal2 (Q9LEC9). Source: Copy-DNA cloning and characterisation of a potato alpha-glucosidase: expression in Escherichia coli and effects of down-regulation in transgenic potato (PMID 11469591).
  - Maltohexaose + H2O => beta-D-Glucose + Maltopentaose; tissue stolon; recombinant; pH 6.8, 30 °C; kcat 57.3 s^-1, concentration(Maltohexaose) 0.001 to 0.1 M, Km(Maltohexaose) 0.033 M, concentration(unknown compound) 0.015 mg/ml